# ribavirin
Type: chemical
Organism: Homo sapiens
Identifier: CHEBI:63580

Targets:
- ribavirin (chemical) down-regulates the activity of IMPDH2 by chemical inhibition. PMID 22555152